The ATP-binding Cassette (ABC) Superfamily (TC 3.A.1) (part 4 of 20)
============================================================

Transporter Classification Database family. Class 3: Primary Active Transporters; subclass 3.A: P-P-bond-hydrolysis-driven transporters. Superfamily: AAA-ATPase Superfamily. 1075 transport systems.

3.A.1.4.3  General L- (and D-)amino acid uptake porter (transports acidic, basic, polar, semipolar and hydrophobic amino acids). The amino and carboxyl groups do not need to be α since γ-aminobutyric acid (GABA) is a substrate. The system may function with additional binding proteins since L-alanine uptake is not dependent on BraC.ProteobacteriaBraCDEF of Rhizobium leguminosarum BraC (R) BraD (M) BraE (M) BraF (C)
Substrates: gamma-aminobutyric acid, alpha-amino acid
Proteins: Q8VM83 - BraF aka Bra2F - Rhizobium leguminosarum; Q8VM84 - BraE aka Bra2E - Rhizobium leguminosarum; Q8VM85 - BraD aka Bra2D - Rhizobium leguminosarum (biovar viciae) - 7 TMS - Membrane / Multi-pass membrane protein; Q9L3M3 - BraC - Rhizobium leguminosarum (biovar viciae) - 1 TMS - Membrane / Multi-pass membrane protein
PMIDs: 11442842, 12107123
Pfam: PF01094, PF02653, PF00005

3.A.1.4.4  The high-affinity (<1 μM) urea porterCyanobacteriaUrtA-E urea porter of Anabaena sp. PCC7120 UrtA (R) UrtB (M) UrtC (M) UrtD (C) UrtE (C)
Substrates: urea
Proteins: Q9L3S2 - UrtE - Anabaena sp.; Q9L3S3 - UrtD - Anabaena sp.; Q9L3S4 - UrtC - Anabaena sp. (strain PCC 7120) - 9 TMS - Membrane / Multi-pass membrane protein; Q9L3S5 - UrtB aka ALL1950 - Anabaena sp. (strain PCC 7120) - 8 TMS - Membrane / Multi-pass membrane protein; Q9L3S6 - UrtA - Anabaena sp. (strain PCC 7120) - 1 TMS
PMIDs: 11929526, 11759840
Pfam: PF02653, PF00005

3.A.1.4.5  The high affinity urea/thiourea/hydroxyurea porter (Beckers et al., 2004)ActinobacteriaUrtA-E of Corynebacterium glutamicum UrtA (R) CAF19637 UrtB (M) CAF19636 UrtC (M) CAF19638 UrtD (C) CAF19639 UrtE (C) CAF19640
Substrates: urea, hydroxyurea, thiourea
Proteins: Q8NRV7 - UrtE - Corynebacterium glutamicum - Cell inner membrane / Multi-pass membrane protein; Q8NRV8 - UrtD - Corynebacterium glutamicum - 1 TMS - Cell inner membrane / Multi-pass membrane protein; Q8NRV9 - UrtC - Corynebacterium glutamicum - 10 TMS - Cell inner membrane / Multi-pass membrane protein; Q8NRW0 - UrtA - Corynebacterium glutamicum - 7 TMS - Cell inner membrane / Multi-pass membrane protein; Q8NRW1 - UrtB - Corynebacterium glutamicum - Cell inner membrane / Multi-pass membrane protein
PMIDs: 12948626
Pfam: PF02653, PF01094, PF00005

3.A.1.4.6  The neutral amino acid permease, N-1 (transports pro, phe, leu, gly, ala, ser, gln and his, but gln and his are not transported via NatB) (Picossi et al., 2005)CyanobacteriaNatA-E of Anabaena sp. strain PCC7120 NatA (C) BAB73003 NatB (R) BAB73533 NatC (M) BAB73004 NatD (M) BAB73241 NatE (C) BAB74611
Substrates: alpha-amino acid zwitterion
Proteins: Q7A2H0 - NatA - Anabaena sp. (strain PCC 7120) - Membrane / Multi-pass membrane protein; Q8YT15 - NatE - Anabaena sp. (strain PCC 7120) - 1 TMS; Q8YVY4 - NatB - Anabaena sp. (strain PCC 7120) - 1 TMS - Membrane / Multi-pass membrane protein; Q8YXD0 - NatD - Anabaena sp. (strain PCC 7120) - 7 TMS - Membrane / Multi-pass membrane protein; Q8YY08 - NatC - Anabaena sp. (strain PCC 7120) - 10 TMS - Membrane / Multi-pass membrane protein
PMIDs: 11759840
Pfam: PF00005, PF01094, PF02653

3.A.1.4.7  The protocatechuate (3,4-dihydroxybenzoate) uptake porter, PcaMNVWX (Maclean et al., 2011)
Example: PcaMNVWX of Sinorhizobium (Ensifer) meliloti PcaM (R) (Q92TN0) PcaN (M) (Q92TN1) PcaV (M) (Q92TN2) PcaW (C) (Q92TN3) PcaX (C) (Q92TN4) [δ-Proteobacteria]
Substrates: (3,4-dihydroxyphenyl)acetate
Proteins: Q92TN0 - ABC transporter, periplasmic solute-binding protein; Q92TN1 - ABC transporter, permease; Q92TN2 - ABC transporter, permease; Q92TN3 - ABC transporter, ATP-binding protein; Q92TN4 - Putative branched-chain amino acid uptake ABC transporter ATP-binding protein

3.A.1.4.8  Branched chain amino acid uptake transporter. Transports alanine (Hoshino and Kose 1990).
Example: BraC-G of Pseudomonas aeruginosa BraG (C) (P21630) BraE (C) (P21629) BraE (M) (P21628) BraD (M) (P21627) BraC (R) (P21175) 3.A.1.5: The Peptide/Opine/Nickel Uptake Transporter (PepT) Family [Proteobacteria]
Substrates: L-threonine, L-isoleucine, alanine, serine, leucine, valine
Proteins: braG (P21630) - High-affinity branched-chain amino acid transport ATP-binding protein BraG - Pseudomonas aeruginosa (strain ATCC 15692 / DSM 22644 / CIP 104116 / JCM 14847 / LMG 12228 / 1C / PRS 101 / PAO1); braF (P21629) - High-affinity branched-chain amino acid transport ATP-binding protein BraF - Pseudomonas aeruginosa (strain ATCC 15692 / DSM 22644 / CIP 104116 / JCM 14847 / LMG 12228 / 1C / PRS 101 / PAO1); braE (P21628) - High-affinity branched-chain amino acid transport system permease protein BraE - Pseudomonas aeruginosa (strain ATCC 15692 / DSM 22644 / CIP 104116 / JCM 14847 / LMG 12228 / 1C / PRS 101 / PAO1) - 10 TMS - Cell inner membrane / Multi-pass membrane protein; braD (P21627) - High-affinity branched-chain amino acid transport system permease protein BraD - Pseudomonas aeruginosa (strain ATCC 15692 / DSM 22644 / CIP 104116 / JCM 14847 / LMG 12228 / 1C / PRS 101 / PAO1) - 9 TMS; braC (P21175) - Leucine-, isoleucine-, valine-, threonine-, and alanine-binding protein - Pseudomonas aeruginosa (strain ATCC 15692 / DSM 22644 / CIP 104116 / JCM 14847 / LMG 12228 / 1C / PRS 101 / PAO1)

3.A.1.4.9  Uptake transporter, CamABCD of cholate (steroid) metabolites, 1β(2'-propanoate)-3aα-H-4α(3"(R)-hydroxy-3"-propanoate)-7aβ-methylhexahydro-5-indanone and a desaturated analog (Swain et al. 2012).
Example: CamABCD of Rhodococcus jostii CamA, R, 405 aas (Q0S717) CamB, M, 285 aas, 8 TMSs (Q0S718) CamC, M-C, 607 aas, 10 TMSs in a 5 + 5 arrangement followed by the C domain (Q0S719) CamD, C, 245 aas (Q0S720) [Bacteria, Actinobacteria]
Proteins: Q0S717 - ABC amino acid transporter, substrate-binding component - Rhodococcus sp. (strain RHA1); Q0S718 - ABC amino acid transporter, permease component - Rhodococcus sp. (strain RHA1) - 8 TMS; Q0S719 - ABC amino acid transporter, ATP-binding - Rhodococcus jostii; Q0S720 - ABC branched-chain amino acid transporter, ATP-binding component - Rhodococcus sp. (strain RHA1)

3.A.1.4.10  The branched chain hydrophobic amino acid transporter, LivJFGHM (Basavanna et al. 2009).
Example: LivJFGHM of Streptococcus pneumoniae LivJ (R) 286 aas LivF (C) 236 aas LivG (C) 254 aas LivH (M) 292 aas, 7 TMSs LivM (M) 318 aas, 9 TMSs [Bacteria, Firmicutes]
Substrates: L-threonine, L-isoleucine, alanine, serine, leucine, valine
Proteins: Q8DQI1 - ABC transporter substrate-binding protein-branched chain amino acid transport - Streptococcus pneumoniae; Q8DQH7 - ABC transporter ATP-binding protein-branched chain amino acid transport - Streptococcus pneumoniae (strain ATCC BAA-255 / R6); Q8DQH8 - ABC transporter ATP-binding protein-branched chain amino acid transport - Streptococcus pneumoniae (strain ATCC BAA-255 / R6); Q8DQI0 - ABC transporter membrane-spanning permease-branched chain amino acid transport - Streptococcus pneumoniae (strain ATCC BAA-255 / R6) - 7 TMS; Q8DQH9 - ABC transporter membrane-spanning permease-branched chain amino acid transport - Streptococcus pneumoniae (strain ATCC BAA-255 / R6) - 9 TMS

3.A.1.4.11  The phenylpropeneoid uptake porter, CouPSTW. The purple photosynthetic bacterium Rhodopseudomonas palustris is able to grow photoheterotrophically under anaerobic conditions on a range of phenylpropeneoid lignin monomers, including coumarate, ferulate, caffeate, and cinnamate. RPA1789 (CouP) is the periplasmic binding-protein component of the ABC uptake system (CouPSTU). CouP binds a range of phenylpropeneoid ligands with Kd values in the nanomolar range. The crystal structure of CouP with ferulate as the bound ligand shows H-bond interactions between the 4-OH group of the aromatic ring with His309 and Gln305. H-bonds are also made between the carboxyl group on the ferulate side chain and Arg197, Ser222, and Thr102 (Salmon et al. 2013). Within the same operon are a diguanylate cyclase (Q6N8W3) and a phenylacetate-CoA ligase (Q6N8W5).
Example: CouPSTW of Rhodopseudomonas palustris CouP (R) 385 aas CouS (C) 239 aas CouT (M-C) 590 aas CouW (M) 346 aas [Bacteria, Proteobacteria]
Proteins: Q6N8W2 - Branched-chain amino acid transport system ATP-binding protein - Rhodopseudomonas palustris (strain ATCC BAA-98 / CGA009); Q6N8W1 - Putative branched-chain amino acid transport system ATP-binding protein - Rhodopseudomonas palustris (strain ATCC BAA-98 / CGA009) - 9 TMS; I8G32_RS09155 (Q6N8W0) - Branched-chain amino acid transport system permease protein - Rhodopseudomonas palustris; Q6N8W4 - Putative branched-chain amino acid transport system substrate-binding protein - Rhodopseudomonas palustris (strain ATCC BAA-98 / CGA009) - 2 TMS
Structures: 3TX6, 4F8J, 4FB4, 4JB0, 4JB2

3.A.1.4.12  ABC-type uptake porter for pyruvate and monocarboxylate 2-oxo acids. Pyruvate uptake has been measured and is inhibited by monocarboxylate 2-oxo-acids such as 2-oxobutyrate, 2-oxovalerate, 2-oxoisovalerate, 2-oxoisocaproate and 2-oxo 3-methylvalerate which are probably substrates (Pernil et al. 2010).
Example: ABC porter of Anabaena (Nostoc) strain 7120 Alr2535, Q8YU26, 268 aas, 1 N-terminal TMS (R) Alr2536, Q8YU25, 316 aas, 9 TMSs, (M) Alr2538, Q8YU24, 308 aas and 8 TMSs (M) Alr2539, Q9YU22, 259 aas and 0 TMSs (C) Alr2541, Q9YU20, 264 aas and 0 TMSs (C) [Bacteria, Cyanobacteria]
Substrates: 2-oxopentanoate, pyruvate, 2-oxobutanoate, 3-methyl-2-oxovalerate
Proteins: Q8YU26 - Branched-chain amino-acid ABC transport system periplasmic binding protein - Nostoc sp. (strain PCC 7120 / SAG 25.82 / UTEX 2576); Q8YU25 - Permease protein of branched-chain amino acid ABC transporter - Nostoc sp. (strain PCC 7120 / SAG 25.82 / UTEX 2576) - 9 TMS; Q8YU23 - Permease protein of branched-chain amino acid ABC transporter - Nostoc sp. (strain PCC 7120 / SAG 25.82 / UTEX 2576) - 8 TMS; Q8YU22 - ATP-binding protein of branched-chain amino acid ABC transporter - Nostoc sp. (strain PCC 7120 / SAG 25.82 / UTEX 2576) - 3 TMS; Q8YU20 - ATP-binding protein of branched-chain amino acid ABC transporter - Nostoc sp. (strain PCC 7120 / SAG 25.82 / UTEX 2576)

3.A.1.4.13  ABC amino acid transport systems, of unknown specificity, but homologous to the LIV system of hydrophobic amino acid transport, similar to 3.A.1.4.1 and 3.A.1.4.10.
Example: ABC transporter of 5 constituents, LivFGHIJ of Candidatus Heimdallarchaeota archaeon LivJ, R, 470 aas and 2 TMSs, N- and C-terminal LivH, M, 805 aas and 20 aas in an 11 + 8 +1 TMS arrangement. Other LivHs are homologous to TMSs 12 - 19 LivI or LivM, M, 255 aas and 6 TMSs in a 5 + 1 arrangement LivG, M-C, 937 aas and 19 TMSs LivF, C, 233 aas and 0 TMSs [Archaea, Candidatus Heimdallarchaeota]
Proteins: OLS24629 - OLS24629.1 hypothetical protein HeimC3_19010 - Candidatus Heimdallarchaeota archaeon LC_3 - 2 TMS; OLS24630 - OLS24630.1 High-affinity branched-chain amino acid transport system permease protein LivH - Candidatus Heimdallarchaeota archaeon LC_3 - 20 TMS; OLS24631 - OLS24631.1 hypothetical protein HeimC3_19030 - Candidatus Heimdallarchaeota archaeon LC_3 - 6 TMS; OLS24632 - OLS24632.1 putative branched-chain amino acid transport ATP-binding protein LivG - Candidatus Heimdallarchaeota archaeon LC_3 - 19 TMS; OLS24633 - OLS24633.1 High-affinity branched-chain amino acid transport ATP-binding protein LivF - Candidatus Heimdallarchaeota archaeon LC_3 - 1 TMS

3.A.1.4.14  Branched chain amino acid uptake (BCAA) porter consisting of 5 proteins.
Example: BCAA transporter of Candidatus Campbellbacteria bacterium GW2011_OD1_34_28 (groundwater metagenome LivF (C), AKM83893 LivJ (R), AKM83894 LivG (C), AKM83896 LivH (M), AKM83897 LivI (M), AKM83898 [Bacteria, Candidatus Campbellbacteria]
Substrates: methionine, leucine, valine, isoleucine, branched-chain amino acid
Proteins: AKM83893 - AKM83893.1 Fe(3+)-transporting ATPase, branched-chain amino acid transport system ATP-binding protein - Candidatus Campbellbacteria bacterium GW2011_OD1_34_28; AKM83894 - AKM83894.1 ABC-type branched-chain amino acid transport system, periplasmic component, branched-chain amino acid transport system substrate-binding protein - Candidatus Campbellbacteria bacterium GW2011_OD1_34_28 - 1 TMS; AKM83896 - AKM83896.1 ABC transporter-like protein - Candidatus Campbellbacteria bacterium GW2011_OD1_34_28 - 1 TMS; AKM83897 - AKM83897.1 inner-membrane translocator, branched-chain amino acid transport system permease protein - Candidatus Campbellbacteria bacterium GW2011_OD1_34_28 - 7 TMS; AKM83898 - AKM83898.1 inner-membrane translocator, branched-chain amino acid transport system permease protein - Candidatus Campbellbacteria bacterium GW2011_OD1_34_28 - 7 TMS

3.A.1.4.15  ABC transporter for benzoate and phenyl proponoids with 6 subunits, one receptor (R) for benzoate and one receptor (R) for phenyl proponoids derived from plant lignins. There are also two membrane constituents (M) and two cytoplasmic ATPases (C) (see proteins for this system) (Vagts et al. 2021).
Example: 3.A.1.5: The Peptide/Opine/Nickel Uptake Transporter (PepT) Family [Bacteria, Proteobacteria, ABC transporter with six subunits: Periplasmic binding receptor for benzoate (R) with 395 aas and 1 N-terminal TMS (CAI09138; ebA5303) Membrane protein with 288 aas and 7 TMSs (CAI09139; ebA5304) Membrane protein with 324 aas and 8 TMSs (CAI09140; ebA5306) Cytoplasmic ATPase of 253 aas and 0 TMSs (CAI09141; ebA5307) Cytoplasmic ATPase of 238 aas and 0 TMSs (CAI09142; ebA5309) Periplasmic binding receptor for phenyl propionoids of 380 aas and one N-terminal TMS (CAI09145; ebA5316)]
Substrates: benzoate, hydratropic acid
Proteins: CAI09138 - CAI09138.1 putative ABC transporter subunit - Aromatoleum aromaticum EbN1 - 2 TMS; CAI09140 - CAI09140.1 putative ABC-transporter - Aromatoleum aromaticum EbN1 - 8 TMS; CAI09141 - CAI09141.1 putativ ABC-transporter - Aromatoleum aromaticum EbN1; CAI09142 - CAI09142.1 putative ABC-transporter - Aromatoleum aromaticum EbN1; CAI09145 - CAI09145.1 putative ABC transporter,periplasmic binding protein - Aromatoleum aromaticum EbN1; CAI09139 - CAI09139.1 putative ABC-transporter - Aromatoleum aromaticum EbN1 - 7 TMS

Subfamily 3.A.1.5: The Peptide/Opine/Nickel Uptake Transporter (PepT) Family

3.A.1.5.1  Oligopeptide porter (also takes up amino glycoside antibiotics such as kanamycin, streptomycin and neomycin as well as cell wall-derived peptides such as murein tripeptide). It transports substrate peptides of 2-5 amino acids with highest affinity for tripeptides. Also transports δ-aminolevulinic acid (ALA). [May be regulated by PTS Enzyme INtr-aspartokinase.] ATP-binding to OppDF may result in donation of peptide to OppBC and simultaneous release of OppA (Doeven et al., 2008).ProteobacteriaOppABCDF of Salmonella typhimurium OppA (R) OppB (M) OppC (M) OppD (C) OppF (C) MppA (R) (in E. coli)
Substrates: oligopeptide
Proteins: oppD (P04285) - Oligopeptide transport ATP-binding protein OppD - Salmonella typhimurium (strain LT2 / SGSC1412 / ATCC 700720) - Cell inner membrane / Peripheral membrane protein; oppA (P06202) - Periplasmic oligopeptide-binding protein OppA - Salmonella typhimurium (strain LT2 / SGSC1412 / ATCC 700720) - 1 TMS - Periplasm; oppB (P08005) - Oligopeptide transport system permease protein OppB - Salmonella typhimurium (strain LT2 / SGSC1412 / ATCC 700720) - 6 TMS - Cell inner membrane / Multi-pass membrane protein; oppC (P08006) - Oligopeptide transport system permease protein OppC - Salmonella typhimurium (strain LT2 / SGSC1412 / ATCC 700720) - 6 TMS - Cell inner membrane / Multi-pass membrane protein; oppF (P08007) - Oligopeptide transport ATP-binding protein OppF - Salmonella typhimurium (strain LT2 / SGSC1412 / ATCC 700720) - Cell inner membrane / Peripheral membrane protein; mppA (P77348) - Periplasmic murein peptide-binding protein MppA - Escherichia coli (strain K12) - Periplasm
Structures: 1B05, 1B0H, 1B1H, 1B2H, 1B32, 1B3F, 1B3G, 1B3H, 1B3L, 1B40, 1B46, 1B4H, 1B4Z, 1B51, 1B52, 1B58, 1B5H, 1B5I, 1B5J, 1B6H, 1B7H, 1B9J, 1JET, 1JEU, 1JEV, 1OLA, 1OLC, 1QKA, 1QKB, 1RKM, 2OLB, 2RKM, 3O9P, 4TOZ
PMIDs: 2821267, 3525163, 11677609, 8202710, 8747465, 10422831, 10438628, 1738314, 3926486, 9495761, 9097039, 9278503, 16738553
Pfam: PF00496, PF00528, PF00005, PF08352

3.A.1.5.2  Dipeptide porter. Also transports δ-aminolevulinic acid (ALA) and heme (Létoffé et al., 2008). Firmicutes
Example: DppABCDE of Bacillus subtilis DppA (C) DppB (M) DppC (M) DppD (C) DppE (R)
Substrates: dipeptide, 5-aminolevulinic acid, ferroheme b
Proteins: dppA (P26902) - D-aminopeptidase - Bacillus subtilis (strain 168) - Periplasm; dppB (P26903) - Dipeptide transport system permease protein DppB - Bacillus subtilis (strain 168) - 6 TMS - Cell membrane / Multi-pass membrane protein; dppC (P26904) - Dipeptide transport system permease protein DppC - Bacillus subtilis (strain 168) - 6 TMS - Cell membrane / Multi-pass membrane protein; dppD (P26905) - Dipeptide transport ATP-binding protein DppD - Bacillus subtilis (strain 168) - Cell membrane / Peripheral membrane protein; dppE (P26906) - Dipeptide-binding protein DppE - Bacillus subtilis (strain 168) - 1 TMS - Cell membrane / Lipid-anchor
Structures: 1HI9
PMIDs: 1766370, 9384377, 19383706, 11069674, 11473256, 3145906
Pfam: PF04951, PF00528, PF00005, PF08352, PF00496

3.A.1.5.3  Nickel porterProteobacteriaNikABCDE of E. coli NikA (R) NikB (M) NikC (M) NikD (C) NikE (C)
Substrates: nickel(2+)
Proteins: nikC (P0AFA9) - Nickel transport system permease protein NikC - Escherichia coli (strain K12) - 5 TMS - Cell inner membrane / Multi-pass membrane protein; nikA (P33590) - Nickel-binding periplasmic protein - Escherichia coli (strain K12) - 1 TMS - Periplasm; nikB (P33591) - Nickel transport system permease protein NikB - Escherichia coli (strain K12) - 6 TMS - Cell inner membrane / Multi-pass membrane protein; nikD (P33593) - Nickel import ATP-binding protein NikD - Escherichia coli (strain K12) - Cell inner membrane / Peripheral membrane protein; nikE (P33594) - Nickel import ATP-binding protein NikE - Escherichia coli (strain K12) - Cell inner membrane / Peripheral membrane protein
Structures: 1UIU, 1UIV, 1ZLQ, 2NOO, 3DP8, 3E3K, 3MVW, 3MVX, 3MVY, 3MVZ, 3MW0, 3MZ9, 3MZB, 3QIM, 4DCX, 4DCY, 4I8C, 4I9D, 5L8D, 5MWU, 5ON0, 5ON1, 5ON4, 5ON5, 5ON8, 5ON9, 6R4Q
PMIDs: 7934931, 8041620, 9278503, 16738553, 12960164, 15919996
Pfam: PF00496, PF00528, PF00005

3.A.1.5.4  Agrocinopine (an opine)/Agrocin 84 (an antibiotic) porter (Kim and Farrand, 1997)ProteobacteriaAccABCDE of Agrobacterium tumefaciens AccA (R) AccB (C) AccC (C) AccD (M) AccE (M)
Substrates: agrocinopine
Proteins: O30541 - AccB - Agrobacterium radiobacter - Cell inner membrane / Peripheral membrane protein; O30542 - AccC - Agrobacterium radiobacter - Cell inner membrane / Peripheral membrane protein; O30543 - AccD - Agrobacterium radiobacter - 7 TMS - Membrane / Multi-pass membrane protein; O30544 - AccE - Agrobacterium radiobacter - 5 TMS - Membrane / Multi-pass membrane protein; Q52012 - AccA aka ATU6139 aka AGR_PTI_257 - Agrobacterium radiobacter - 1 TMS - Cell inner membrane / Peripheral membrane protein
Structures: 4ZEI, 4ZEK, 4RA1, 4ZE8, 4ZE9, 4ZEB, 4ZEC, 4ZED, 6I7W
PMIDs: 9393724, 7814335, 8763953, 8366042
Pfam: PF00496, PF00005, PF08352, PF00528

3.A.1.5.5  Probable cationic peptide porter (may also take up peptide antibiotics and protamine; implicated in K+ homeostasis) [SapD can stimulate the K+ uptake activities of TrkH and TrkG (TC #2.A.38.1.1) in the presence of ATP] (Mason et al., 2006)BacteriaSapABCDF of Salmonella typhimurium SapA (R) SapB (M) SapC (M) SapD (C) SapF (C)
Substrates: cationic peptidyl group
Proteins: sapB (P0A2J3) - Peptide transport system permease protein SapB - Salmonella typhimurium (strain LT2 / SGSC1412 / ATCC 700720) - 6 TMS - Cell inner membrane / Multi-pass membrane protein; sapC (P0A2J5) - Peptide transport system permease protein SapC - Salmonella typhimurium (strain LT2 / SGSC1412 / ATCC 700720) - 6 TMS - Cell inner membrane / Multi-pass membrane protein; sapA (P36634) - Peptide transport periplasmic protein SapA - Salmonella typhimurium (strain LT2 / SGSC1412 / ATCC 700720) - Periplasm; sapD (P36636) - Peptide transport system ATP-binding protein SapD - Salmonella typhimurium (strain LT2 / SGSC1412 / ATCC 700720) - Cell inner membrane / Peripheral membrane protein; sapF (P36638) - Peptide transport system ATP-binding protein SapF - Salmonella typhimurium (strain LT2 / SGSC1412 / ATCC 700720) - Cell inner membrane / Peripheral membrane protein
PMIDs: 8223423, 11677609
Pfam: PF00496, PF00528, PF00005, PF08352

3.A.1.5.6  The β-glucoside (cellobiose (β-1,4), cellotriose, cellotetraose, cellopentaose, laminaribiose (β-1,3), laminaritriose, sophorose) uptake porter, CbtABCDFArchaeaThe β-glucoside uptake porter of Pyrococcus furiosus, CbtABCDF CbtA (R) CbtB (M) CbtC (M) CbtD (C) CbtF (C)
Substrates: beta-glucoside
Proteins: Q8U1J4 - CbtF - Pyrococcus furiosus - 1 TMS - Membrane / Multi-pass membrane protein; Q8U1J5 - CbtD - Pyrococcus furiosus - Membrane / Multi-pass membrane protein; Q8U1J6 - CbtC - Pyrococcus furiosus - 6 TMS - Membrane / Multi-pass membrane protein; Q8U1J7 - CbtB - Pyrococcus furiosus - 8 TMS - Membrane / Multi-pass membrane protein; Q8U1J8 - CbtA - Pyrococcus furiosus - 2 TMS - Membrane / Multi-pass membrane protein
Pfam: PF00496, PF00528, PF00005, PF08352

3.A.1.5.7  The α-galactoside (melibiose, raffinose) uptake porter, AgpABCDFBacteriaThe α-galactoside uptake porter of Rhizobium meliloti AgpA (R) AgpB (M) (not identified) AgpC (M) (not identified) AgpD (C) (not identified) AgpF (C) (not identified)
Substrates: raffinose, melibiose
Protein: agpA (Q9X4Y1) - Periplasmic alpha-galactoside-binding protein - Rhizobium meliloti (strain 1021) (Ensifer meliloti) (Sinorhizobium meliloti) - 1 TMS - Periplasm
PMIDs: 9791127, 11481431
Pfam: PF00496

3.A.1.5.8  Maltose and maltooligosaccharide porter
Example: MalEFGK of Sulfolobus solfataricus MalE (R) MalF (M) MalG (M) MalK (C-C) [Archaea]
Substrates: maltooligosaccharide, maltose
Proteins: Q97UG3 - MalG - Sulfolobus solfataricus - 6 TMS - Membrane / Multi-pass membrane protein; Q97UG4 - MalF - Sulfolobus solfataricus - 7 TMS - Membrane / Multi-pass membrane protein; Q97UG5 - MalK - Sulfolobus solfataricus - 4 TMS - Membrane / Multi-pass membrane protein; Q97UG7 - MalE - Sulfolobus solfataricus - 2 TMS
PMIDs: 11427726
Pfam: PF00496, PF00528, PF00005, PF08352

3.A.1.5.9  Cellobiose and cellooligosaccharide porterArchaeaCbtABCDF of Sulfolobus solfataricus CbtA (R) CbtB (M) CbtC (M) CbtD (C) CbtF (C)
Substrates: cellooligosaccharide, cellobiose
Proteins: Q97VF4 - CbtF - Sulfolobus solfataricus - Membrane / Multi-pass membrane protein; Q97VF5 - CbtD - Sulfolobus solfataricus - Membrane / Multi-pass membrane protein; Q97VF6 - CbtC - Sulfolobus solfataricus - 6 TMS; Q97VF7 - CbtA - Sulfolobus solfataricus - 2 TMS - Membrane / Multi-pass membrane protein; Q97VF8 - CbtB - Sulfolobus solfataricus - 6 TMS - Membrane / Multi-pass membrane protein
PMIDs: 11427726
Pfam: PF00496, PF00528, PF00005, PF08352

3.A.1.5.10  Oligopeptide porter (transports peptides of 4-35) amino acyl residues; di- and tripeptides are not transported; hydrophobic basic peptides are preferred). OppA determines the specificity of the system (Doeven et al., 2004). A large cavity in OppA binds proline-rich peptides preferentially (Berntsson et al., 2009).
Example: OppABCDF of Lactococcus lactis OppA (R) (Q9CEK0) OppB (M) (P0A4N7) OppC (M) (P0A4N9) OppD (C) (Q07733) OppF (C) (P0A2V4) [Bacteria]
Substrates: oligopeptide
Proteins: oppF (P0A2V4) - Oligopeptide transport ATP-binding protein OppF - Lactococcus lactis subsp. lactis (strain IL1403) (Streptococcus lactis) - Cell membrane / Peripheral membrane protein; oppB (P0A4N7) - Oligopeptide transport system permease protein OppB - Lactococcus lactis subsp. lactis (strain IL1403) (Streptococcus lactis) - 6 TMS - Cell membrane / Multi-pass membrane protein; oppC (P0A4N9) - Oligopeptide transport system permease protein OppC - Lactococcus lactis subsp. lactis (strain IL1403) (Streptococcus lactis) - 6 TMS - Cell membrane / Multi-pass membrane protein; oppD (Q07733) - Oligopeptide transport ATP-binding protein OppD - Lactococcus lactis subsp. lactis (strain IL1403) (Streptococcus lactis) - Cell membrane / Peripheral membrane protein; oppA (Q9CEK0) - Oligopeptide-binding protein OppA - Lactococcus lactis subsp. lactis (strain IL1403) (Streptococcus lactis) - 1 TMS - Cell membrane / Lipid-anchor
PMIDs: 11337471, 8244921
Pfam: PF00496, PF00528, PF00005, PF08352

3.A.1.5.11  Glutathione porter (Suzuki et al., 2005)
Example: YliABCD of E. coli YliA (C-C) (P75796) YliB (R) (P75797) YliC (M) (P75798) YliD (M) (P75799) [Bacteria]
Substrates: glutathione
Proteins: gsiA (P75796) - Glutathione import ATP-binding protein GsiA - Escherichia coli (strain K12) - Cell inner membrane / Peripheral membrane protein; gsiB (P75797) - Glutathione-binding protein GsiB - Escherichia coli (strain K12) - 1 TMS - Periplasm; gsiC (P75798) - Glutathione transport system permease protein GsiC - Escherichia coli (strain K12) - 6 TMS - Cell inner membrane / Multi-pass membrane protein; gsiD (P75799) - Glutathione transport system permease protein GsiD - Escherichia coli (strain K12) - 6 TMS - Cell inner membrane / Multi-pass membrane protein
Structures: 1UQW
PMIDs: 8905232, 9278503, 16738553, 16109926, 10493123, 14649299, 15919996
Pfam: PF00005, PF08352, PF00496, PF00528

3.A.1.5.12  Probable rhamnose porter (Conners et al., 2005)BacteriaRtpABCDF of Thermotoga maritima RtpA (R) (TM1067) RtpB (M) (TM1066) RtpC (M) (TM1065) RtpD (C) (TM1064) Q9X0F4 RtpF (C) (TM1063) Q9X0F3
Substrates: rhamnose
Proteins: Q9X0F3 - TM1063 - Thermotoga maritima - Cell projection / Multi-pass membrane protein; Q9X0F4 - TM1064 - Thermotoga maritima - 1 TMS - Cell projection / Multi-pass membrane protein; Q9X0F5 - TM1065 - Thermotoga maritima - 8 TMS - Membrane / Multi-pass membrane protein; Q9X0F6 - TM1066 - Thermotoga maritima - 6 TMS - Membrane / Multi-pass membrane protein; Q9X0F7 - TM1067 - Thermotoga maritima - 1 TMS
PMIDs: 10360571
Pfam: PF00005, PF08352, PF00528, PF00496

3.A.1.5.13  Probable xylose/xyloside porter (Conners et al., 2005)BacteriaXylABCDF of Thermotoga maritima XylA (R) (TM0071) Q9WXS6 XylB (M) (TM0072) Q9WXS7 XylC (M) (TM0073) Q9WXS8 XylD (C) (TM0074) Q9WXS9 XylF (C) (TM0075) Q9WXT5
Substrates: xylan
Proteins: Q9WXS6 - TM0071 - Thermotoga maritima - 1 TMS - Membrane / Multi-pass membrane protein; Q9WXS7 - TM0072 - Thermotoga maritima - 6 TMS - Membrane / Multi-pass membrane protein; Q9WXS8 - TM0073 - Thermotoga maritima - 6 TMS - Membrane / Multi-pass membrane protein; Q9WXS9 - TM0074 - Thermotoga maritima - Membrane / Multi-pass membrane protein; Q9WXT0 - TM0075 - Thermotoga maritima - Membrane / Multi-pass membrane protein
PMIDs: 10360571
Pfam: PF00005, PF08352, PF00528, PF00496

3.A.1.5.14  Probable cellobiose porter (Conners et al., 2005)BacteriaCbtABCDF of Thermotoga maritima CbtA (R) (TM1223) Q9X0V0 CbtB (M) (TM1222) Q9X0U9 CbtC (M) (TM1221) Q9X0U8 CbtD (C) (TM1220) Q9X0U7 CbtF (C) (TM1219) Q9X0U6
Substrates: cellobiose
Proteins: Q9X0U6 - TM1219 - Thermotoga maritima - Membrane / Multi-pass membrane protein; Q9X0U7 - TM1220 - Thermotoga maritima - Membrane / Multi-pass membrane protein; Q9X0U8 - TM1221 - Thermotoga maritima - 6 TMS - Membrane / Multi-pass membrane protein; Q9X0U9 - TM1222 - Thermotoga maritima - 6 TMS - Membrane / Multi-pass membrane protein; Q9X0V0 - TM1223 - Thermotoga maritima - 3 TMS
Structures: 1VR5, 4PFT, 4PFY
PMIDs: 10360571
Pfam: PF00005, PF08352, PF00528, PF00496

3.A.1.5.15  Probable mannose/mannoside porter (Conners et al., 2005)BacteriaMbtABCDF of Thermotoga maritima MbtA (R) (TM1746) Q9X268 MbtB (M) (TM1747) Q9X269 MbtC (M) (TM1748) Q9X270 MbtD (C) (TM1749) Q9X271 MbtF (C) (TM1750) Q9X272
Substrates: mannoside, mannose
Proteins: Q9X268 - TM1746 - Thermotoga maritima - 1 TMS - Membrane / Multi-pass membrane protein; Q9X269 - TM1747 - Thermotoga maritima - 7 TMS - Membrane / Multi-pass membrane protein; Q9X270 - TM1748 - Thermotoga maritima - 6 TMS - Membrane / Multi-pass membrane protein; Q9X271 - TM1749 - Thermotoga maritima - Membrane / Multi-pass membrane protein; Q9X272 - TM1750 - Thermotoga maritima - Membrane / Multi-pass membrane protein
PMIDs: 10360571
Pfam: PF00005, PF08352, PF00528, PF00496

3.A.1.5.16  Probable β-glucoside porter (Conners et al., 2005)ThermotogaeBglpABCDF of Thermotoga maritima BglpA (R) (TM0031) Q9WXN8 BglpB (M) (TM0030) Q9WXN7 BglpC (M) (TM0029) Q9WXN6 BglpD (C) (TM0028) Q9WXN5 BglpF (C) (TM0027) Q9WXN4
Substrates: beta-glucoside
Proteins: Q9WXN4 - TM0027 - Thermotoga maritima - Membrane / Multi-pass membrane protein; Q9WXN5 - TM0028 - Thermotoga maritima - Membrane / Multi-pass membrane protein; Q9WXN6 - TM0029 - Thermotoga maritima - 7 TMS - Membrane / Multi-pass membrane protein; Q9WXN7 - TM0030 - Thermotoga maritima - 6 TMS - Membrane / Multi-pass membrane protein; Q9WXN8 - TM0031 - Thermotoga maritima - 1 TMS - Membrane / Multi-pass membrane protein
Structures: 2O7I, 3I5O, 4JSD, 4JSO
PMIDs: 10360571
Pfam: PF00005, PF08352, PF00528, PF00496

3.A.1.5.17  The proline betaine uptake porter (Alloing et al., 2006)
Example: PrbABCD of Sinorhizobium meliloti PrbA (R) (Q92NF1) PrbB (M) (Q92NF0) PrbC (M) (Q92NE9) PrbD (C-C) (Q92NE8) [Proteobacteria]
Substrates: L-proline betaine
Proteins: V7S97_RS21125 (Q92NE8) - PrbD - Rhizobium meliloti (Sinorhizobium meliloti) - Membrane / Multi-pass membrane protein; V7S97_RS21120 (Q92NE9) - PrbC - Rhizobium meliloti (Sinorhizobium meliloti) - 5 TMS - Membrane / Multi-pass membrane protein; Q92NF0 - PrbB - Rhizobium meliloti (Sinorhizobium meliloti) - 6 TMS - Membrane / Multi-pass membrane protein; V7S97_RS21110 (Q92NF1) - PrbA - Rhizobium meliloti (Sinorhizobium meliloti) - 1 TMS - Cell membrane / Peripheral membrane protein
PMIDs: 11481430
Pfam: PF00496, PF00528, PF00005, PF08352

3.A.1.5.18  The oligopeptide transporter OppA1-5, B1, C1, DF (functions with five binding proteins of differing induction properties and peptide specificities; OppA1-3 are chromosomally encoded; OppA4 and 5 are plasmid encoded.) (Medrano et al., 2007)BacteriaOppA1-5,B1,C1,D,F of Borrelia burgdorferi OppA1 (R): O51307 OppA2 (R): O54584 OppA3 (R): O51308 OppA4 (R): O31315 OppA5 (R): O50927 OppB1 (M): O31307 OppC1 (M): O51310 OppD (C): O31309 OppF (C): O31310
Substrates: oligopeptide
Proteins: B1U21_RS04400 (O31307) - OppB1 - Borrelia burgdorferi (Lyme disease spirochete) - 6 TMS - Membrane / Multi-pass membrane protein; B1U21_RS04410 (O31309) - OppD - Borrelia burgdorferi (Lyme disease spirochete) - Membrane / Multi-pass membrane protein; B1U21_RS04415 (O31310) - OppF - Borrelia burgdorferi (Lyme disease spirochete) - Membrane / Multi-pass membrane protein; B1U21_RS00075 (O31315) - OppA4 - Borrelia burgdorferi (Lyme disease spirochete) - 1 TMS - Membrane / Multi-pass membrane protein; B1U21_RS02200 (O50927) - OppA5 - Borrelia burgdorferi (Lyme disease spirochete) - 1 TMS - Membrane / Multi-pass membrane protein; B1U21_RS04380 (O51307) - OppA1 - Borrelia burgdorferi (Lyme disease spirochete) - 1 TMS - Membrane / Multi-pass membrane protein; B1U21_RS04390 (O51308) - OppA3 - Borrelia burgdorferi (Lyme disease spirochete) - 1 TMS - Membrane / Multi-pass membrane protein; B1U21_RS04405 (O51310) - OppC1 - Borrelia burgdorferi (Lyme disease spirochete) - 6 TMS - Membrane / Multi-pass membrane protein; B1U21_RS04385 (O54584) - OppA2 - Borrelia burgdorferi (Lyme disease spirochete) - 1 TMS - Membrane / Multi-pass membrane protein
PMIDs: 9403685, 9712756, 16861670, 9579077
Pfam: PF00496, PF00528, PF00005, PF08352

3.A.1.5.19  The major oligopeptide uptake porter, Opp-3 (of four paralogues, this is the only one that mediates nitrogen nutrition (Hiron et al., 2007).BacteriaOpp-3 of Staphylococcus aureus OppB (M) = (Q2FZR7) OppC (M) = (Q2FZR6) OppD (C) = (Q2FZR5) OppF (C) = (Q2FZR4) OppA (R) = (Q2FZR3)
Substrates: oligopeptide
Proteins: SAOUHSC_00927 (Q2FZR3) - OppA - Staphylococcus aureus (strain NCTC 8325) - 1 TMS - Membrane / Multi-pass membrane protein; SAOUHSC_00926 (Q2FZR4) - OppF - Staphylococcus aureus (strain NCTC 8325) - Membrane / Multi-pass membrane protein; SAOUHSC_00925 (Q2FZR5) - OppD - Staphylococcus aureus (strain NCTC 8325) - Membrane / Multi-pass membrane protein; SAOUHSC_00924 (Q2FZR6) - OppC - Staphylococcus aureus (strain NCTC 8325) - 6 TMS - Membrane / Multi-pass membrane protein; SAOUHSC_00923 (Q2FZR7) - OppB - Staphylococcus aureus (strain NCTC 8325) - 6 TMS - Membrane / Multi-pass membrane protein
Pfam: PF00528, PF00005, PF08352, PF00496

3.A.1.5.20  5-6 amino acyl oligopeptide transporter AppA-F (Koide and Hoch, 1994). Bacteria AppABCDF of Bacillus subtilis AppA(R) (P42061) AppB(M) (P42062) AppC(M) (P42063) AppD(C) (P42064) AppF(C) (P42065)
Substrates: oligopeptide
Proteins: appA (P42061) - Oligopeptide-binding protein AppA - Bacillus subtilis (strain 168) - 1 TMS - Cell membrane / Lipid-anchor; appB (P42062) - Oligopeptide transport system permease protein AppB - Bacillus subtilis (strain 168) - 6 TMS - Cell membrane / Multi-pass membrane protein; appC (P42063) - Oligopeptide transport system permease protein AppC - Bacillus subtilis (strain 168) - 6 TMS - Cell membrane / Multi-pass membrane protein; appD (P42064) - Oligopeptide transport ATP-binding protein AppD - Bacillus subtilis (strain 168) - Cell membrane / Peripheral membrane protein; appF (P42065) - Oligopeptide transport ATP-binding protein AppF - Bacillus subtilis (strain 168) - Cell membrane / Peripheral membrane protein
Structures: 1XOC
PMIDs: 7997159, 9384377, 19383706
Pfam: PF00496, PF00528, PF00005, PF08352

3.A.1.5.21  The Microcin C uptake porter, YejABEF (other substrate unknown) (Novikova et al., 2007)
Example: YejABEF of E. coli: YejA (R) (P33913) YejB (M) (P0AFU1) YejE (M) (P33915) YejF (C-C) (P33916) [Bacteria]
Substrates: microcin c
Proteins: yejB (P0AFU1) - Oligopeptide transport system permease protein YejB - Escherichia coli O157:H7 - 6 TMS - Cell inner membrane / Multi-pass membrane protein; yejA (P33913) - Oligopeptide-binding protein YejA - Escherichia coli (strain K12) - 1 TMS - Cell outer membrane; yejE (P33915) - Oligopeptide transport system permease protein YejE - Escherichia coli (strain K12) - 6 TMS - Cell inner membrane / Multi-pass membrane protein; yejF (P33916) - Oligopeptide transport ATP-binding protein YejF - Escherichia coli (strain K12) - Cell inner membrane / Multi-pass membrane protein
PMIDs: 9278503, 16738553, 9097040, 11206551, 11258796, 15919996
Pfam: PF00496, PF00528, PF00005, PF08352

3.A.1.5.22  The peptide transporter OppA,B,C,D,F (influences biofilm formation; Lee et al., 2004). Similar to 3.A.1.5.1, OppA is similar to the Vibrio furnissii OppA that provides several functions: hemolysis, antibiotic resistance, and virulence (Wu et al., 2007).BacteriaOppABCDF of Vibrio fluvialis: OppA (R) (Q5V9S2) OppB (M) (Q5V9S1) OppC (M) (Q5V9S0) OppD (C) (Q5V9R9) OppF (C) (Q5V9R8)
Substrates: peptide
Proteins: oppF (Q5V9R8) - OppF - Vibrio fluvialis - Membrane / Multi-pass membrane protein; Q5V9R9 - OppD - Vibrio fluvialis - Membrane / Multi-pass membrane protein; oppC (Q5V9S0) - OppC - Vibrio fluvialis - 6 TMS - Membrane / Multi-pass membrane protein; Q5V9S1 - OppB - Vibrio fluvialis - 6 TMS - Membrane / Multi-pass membrane protein; Q5V9S2 - OppA - Vibrio fluvialis - 1 TMS
PMIDs: 15500975
Pfam: PF00496, PF00528, PF00005, PF08352

3.A.1.5.23  The Ethylene diamine tetraacetate (EDTA) uptake porter, EppABCD (Zhang et al., 2007).
Example: EppABCD of EDTA-degrading bacterium BNC1: EppA (R) (Q9F9T7) EppB (M) (Q9F9T6) EppC (M) (Q9F9T5) EppD (C-C) (Q9F9T4) [Bacteria]
Substrates: ethylenediaminetetraacetic acid
Proteins: Q9F9T4 - EppD - EDTA-degrading bacterium BNC1; Q9F9T5 - EppC - EDTA-degrading bacterium BNC1 - 6 TMS - Membrane / Multi-pass membrane protein; Q9F9T6 - EppB - EDTA-degrading bacterium BNC1 - 8 TMS - Membrane / Multi-pass membrane protein; Q9F9T7 - EppA - EDTA-degrading bacterium BNC1 - 1 TMS
PMIDs: 11157233, 11157232
Pfam: PF00005, PF08352, PF00528, PF00496

3.A.1.5.24  The antimicrobial peptide (protamine, melittin, polymyxin B, human defensin (HBD)-1 and HBD-2 exporter, YejABEF (Eswarappa et al., 2008). Prefers N-formyl methionine peptides, such as Microcin C (of prokaryotic origin) to non formylated peptides (of eukaryotic origin) (Novikova et al., 2007).
Example: YejABEF of Salmonella enterica YejA (R) (Q8ZNK0) YejB (M) (Q7CQ74) YejE (M) (Q8ZNJ9) YejF (C-C) (Q8ZNJ8) [Proteobacteria]
Substrates: peptide
Proteins: Q7CQ74 - YejB - Salmonella typhimurium - 6 TMS - Membrane / Multi-pass membrane protein; Q8ZNJ8 - YejF - Salmonella typhimurium - Membrane / Multi-pass membrane protein; Q8ZNJ9 - YejE - Salmonella typhimurium - 6 TMS - Membrane / Multi-pass membrane protein; Q8ZNK0 - YejA - Salmonella typhimurium
PMIDs: 11677609
Pfam: PF00496, PF00528, PF00005, PF08352

3.A.1.5.25  The ABC peptide/signalling peptide transporter, OptA (binds peptides of 3-6 aas)/OptS (binds dipeptides) Opt B,C,D (most similar to 3.A.1.5.19)
Example: The Opt ASBCDF transport system of Lactococcus lactis OptS (R) (Q64K09) OptA (R) (Q9CIL2) OptB (M) (Q9CILI) OptC (M) (Q9CIL0) OptD (C) (Q9CIK9) OptF (C) (Q9CIK8) [Gram-positive bacteria]
Substrates: peptide, oligopeptide
Proteins: Q64K09 - OptS - Lactococcus lactis - 1 TMS; Q9CIL2 - Oligopeptide ABC transporter substrate binding protein - Lactococcus lactis subsp. lactis - 1 TMS; Q9CIL0 - Oligopeptide ABC trasporter permease protein - Lactococcus lactis subsp. lactis - 5 TMS - Membrane / Multi-pass membrane protein; Q9CIK9 - Oligopeptide ABC trasporter ATP binding protein - Lactococcus lactis subsp. lactis; LL14B4_RS01820 (Q9CIK8) - Oligopeptide ABC trasporter ATP binding protein - Lactococcus lactis subsp. lactis; Q9CIL1 - Oligopeptide ABC trasporter permease protein - Lactococcus lactis subsp. lactis - 6 TMS - Membrane / Multi-pass membrane protein
PMIDs: 15375130, 11337471
Pfam: PF00496, PF00528, PF00005, PF08352